Rapacuronium Predicted Metabolism Pathway (PW176429)

Organism: Homo sapiens
Category: Metabolic

Summary:
Metabolites of Template3MB4 are predicted with biotransformer.

Proteins:
Cytochrome P450 3A4 (CYP3A4, P08684)

Compounds and other labels in the diagram:
Liver

References:
PMID 35536252